Relations of Homo sapiens CGB7 in Comparative Toxicogenomics Database, through Pathway Commons
Pathway Commons computed the links between genes from records about chemicals. Many just mean that two genes share a chemical or a treatment in the cited papers.

CGB7 has its expression controlled by TGFB1 [PMID 30165855].
CGB7 is affected by 17beta-estradiol [PMID 30165855]; N(alpha)-methyl-L-tryptophan [PMID 31054353]; aflatoxin B1 [PMID 32234424]; benzo[a]pyrene [PMID 27901495, 32234424]; cisplatin [PMID 27392435]; colforsin daropate hydrochloride [PMID 33144174]; paracetamol [PMID 29067470]; perfluorobutanesulfonic acid [PMID 33144174]; perfluorooctane-1-sulfonic acid [PMID 33144174]; valproic acid [PMID 29154799].